Automatic matches of the figure's words to Homo sapiens gene names (unchecked): PAEP

Caption: Proposed pathway for CO2 incorporation in C. cellulovorans. Possible metabolic maps of C. cellulovorans in media containing NaH13CO3(a) and [U-13C]-glucose (b). Solid lines, possible pathways with directions indicated by arrows; dashed lines, impossible pathways in our studies. Lactate is produced from pyruvate, whereas fumarate is generated from oxaloacetate and malate. CO2 is fixed by PFOR and PEPC. In contrast, no citrate is produced from oxaloacetate.
Paper: Fixation of CO2 in Clostridium cellulovorans analyzed by 13C-isotopomer-based target metabolomics. Masahiro Shinohara, et al. AMB Express. 2013;3:61-61. PMC4124662, F5
Pathway figure: Proposed pathway for CO2 incorporation in C
